Caption: Estrogen regulates osteoclasts signaling pathway of osteoclasts. Grey boxes indicate proteins not identified in our study; green boxes indicate downregulated proteins; red boxes indicate upregulated proteins.
Paper: Proteomic Analysis of Estrogen-Mediated Signal Transduction in Osteoclasts Formation. Qi Xiong, et al. Biomed Res Int. 2015;2015:596789. PMC4450280, F3
Pathway figure: Estrogen regulates osteoclasts signaling pathway of osteoclasts
